Candidate Homo sapiens genes, from OCR of the figure and alias matching: CASP3, PKN1, OPTN, VAPB, PINK1, STMN2, NEFL, NEFH, INA, CGAS, MT-ND3, MT-ND6
Candidate Mus musculus genes, from OCR of the figure and alias matching: Casp3, Pkn1, Optn, Vapb, Pink1, Stmn2, Nefl, Nefh, Ina, Cgas, mt-Nd3, mt-Nd6

Caption: Emerging mediators of cytoskeletal and mitochondrial dysfunction in ALS. In 97% of ALS and FTLD cases, TDP-43 is mislocalized to the cytoplasm, where it causes significant disruption to the homeostatic functions of neurons. a Exposure of neurons to toxic levels of excitatory neurotransmitters, as observed in ALS, triggers caspase-mediated cleavage of the inhibitory domain of PKN1. Constitutive activation of PKN1 is pathologic and causes aberrant phosphorylation of neurofilaments, which accumulate in TDP-43-positive aggregates. Mislocalized TDP-43 also represses the translation of neurofilament mRNAs. These aberrations disrupt the correct stoichiometry of neurofilaments and prevent the correct assembly of neurofilament structures. b Cytoplasmic TDP-43 activates GSK-3β, which blocks the interaction between VAPB and PTPIP51. The disruption of the ER-mitochondria calcium cycling reduces mitochondrial Ca2+ levels, which impairs ATP synthesis and increases cytosolic Ca2+ levels, resulting in removal of the Miro-kinesin complexes from microtubules and inhibition of mitochondrial motility. c In the absence of nuclear TDP-43, truncated STMN2 mRNA is produced and undergoes nonsense-mediated decay. The loss of STMN2 contributes to impaired axonal outgrowth. d Cytoplasmic TDP-43 enters the mitochondria and represses translation of respiratory complex I mRNAs encoding ND3 and ND6, causing mitochondrial dysfunction, production of mtROS and leakage of mitochondrial DNA (mtDNA). The cytoplasmic mtDNA activates the cGAS/STING pathway and triggers NF-kB and IFN-I signaling. e TDP-43 also disrupts PARKIN levels, limiting the ubiquitination of surface proteins on damaged mitochondria. Furthermore, dysfunctional TBK1 is implicated in certain subtypes of ALS, while mitophagy adaptor proteins such as OPTN and p62 are sequestered in TDP-43 aggregates in individuals with ALS or FTLD-ALS. In all, these disruptions are likely to impair mitophagy and give rise to the accumulation of severely damaged, dysfunctional mitochondria, which disrupt motor neuron functions in patients with ALS. f Mislocalized TDP-43 impairs proteasomal function. As a result, full-length and cleaved PINK1 form insoluble cytoplasmic aggregates
Paper: New perspectives on cytoskeletal dysregulation and mitochondrial mislocalization in amyotrophic lateral sclerosis. Frances Theunissen, et al. Transl Neurodegener. 2021;10:46. PMC8597313, F2
Pathway figure: New perspectives on cytoskeletal dysregulation and mitochondrial mislocalization in amyotrophic lateral sclerosis
